# Carditis
Organism: Homo sapiens
Source: DisGeNet, disease

Members (6):
CRP, IL6, SLC22A3, SLC22A4, SLC22A5, TNF